Candidate Homo sapiens genes, from OCR of the figure and alias matching: SIRT3, MAPK8, MAPK9, MAPK10, TFEB

Caption: Nicotinamide adenine dinucleotide (NAD+) is required for distinct reactions in glycolysis, fatty acid oxidation (FAO) and the tricarboxylic acid (TCA) cycle that lead to the generation of ATP via the electron transport chain (ETC) in mitochondria. In healthy renal tubular epithelial cells, this ATP is utilized to provide the energy required for key functions, such as solute transport and maintenance of membrane integrity. Efficient FAO also prevents the potentially toxic accumulation of storage fats. NAD+ might also exert renoprotective effects via its interactions with sirtuins and PPARγ co-activator 1α (PGC1α). Sirtuin 1 (SIRT1) activates PGC1α via NAD+-dependent deacetylation and PGC1α in turn promotes NAD+ biosynthesis via the de novo pathway by co-ordinately upregulating the expression of the genes encoding enzymes in this pathway. PGC1α promotes mitochondrial quality control and ATP production via interrelated process that include mitochondrial biogenesis and the induction of mitophagy via transcription factor EB (TFEB). SIRT3 also utilizes NAD+ to directly promote healthy mitochondrial function and SIRT1 may limit stress signalling through the pro-apoptotic Jun N-terminal kinase (JNK) pathway. In addition to its effects on mitochondria, PGC1α signalling can induce the production of vascular trophic molecules, such as VEGF. In tubular epithelial cells, a PGC1α-dependent product of FAO, β-hydroxybutyrate (β-OHB), may signal the production of vasodilator prostaglandins that can maintain renal blood flow during conditions such as shock that would otherwise promote renal ischaemia. Phosphorylation of NAD+ to NADP+ may potentiate defence against oxidant stress induced by inflammation, toxins, or ischaemia–reperfusion injury by promoting the reduction of glutathione (GSH) and through the vasodilator nitric oxide (NO•). Mitochondrial quality control may also limit the burden of free radicals emanating from injured mitochondria.
Paper: NAD+ homeostasis in renal health and disease. Kenneth M. Ralto, et al. Nat Rev Nephrol. 2020;16(2):99-111. PMC7223841, F6
Pathway figure: NAD+ homeostasis in renal health and disease
